A drug

## Properties
* Formula: C11H13N
* Exact mass: 159.1048
* Mol weight: 159.23

## Efficacy
* Antidepressant, Antihypertensive, Monoamine oxidase (MAO) inhibitor

## Targets
* MAO

## Pathways of the targets
* Serotonergic synapse (hsa04726)
* Dopaminergic synapse (hsa04728)

## Class
* Neuropsychiatric agent
* DG01568  MAO inhibitor
* DG01519  Non-selective monoamine oxidase inhibitor

The drug described above: Pargyline (INN)
KEGG drug D08453

## Classification
* Anatomical Therapeutic Chemical (ATC) classification > C CARDIOVASCULAR SYSTEM > C02 ANTIHYPERTENSIVES > C02K OTHER ANTIHYPERTENSIVES > C02KC MAO inhibitors > C02KC01 Pargyline
* Drug groups > Neuropsychiatric agent > DG01568  MAO inhibitor > DG01519  Non-selective monoamine oxidase inhibitor > DG00264  Pargyline
* Target-based classification of drugs > Enzymes > Oxidoreductases (EC1) > Amine oxidases > MAO

## Comment
* Same as: C07414
* ATC code: C02KC01
* Chemical structure group: DG00264

## Cross-references
* CAS: 555-57-7
* PubChem: 96025139
* ChEBI: 7930
* LigandBox: D08453
* NIKKAJI: J6.471H
